An enzyme

Reaction
Broad endopeptidase specificity

This enzyme is calpain-2.
EC 3.4.22.53
Class: Hydrolases > Acting on peptide bonds (peptidases) > Cysteine endopeptidases
Also called: calcium-activated neutral protease II; m-calpain; milli-calpain

Comment
Type example of peptidase family C2. Requires Ca2+ at millimolar concentrations for activity. Cytosolic in animal cells. The active enzyme molecule is a heterodimer in which the large subunit contains the peptidase unit, and the small subunit is also a component of EC 3.4.22.52, calpain-1.

Orthologs
calpain-2 (CAPN2, K03853): human CAPN2

History
EC 3.4.22.53 created 1981 as EC 3.4.22.17, transferred 2003 to EC 3.4.22.53

References
Strobl S et al. The crystal structure of calcium-free human m-calpain suggests an electrostatic switch mechanism for activation by calcium. Proc Natl Acad Sci U S A 97:588-92 (2000) PMID:10639123
Dutt P et al. Origins of the difference in Ca2+ requirement for activation of mu- and m-calpain. Biochem J 367:263-9 (2002) PMID:12014988
